EC 2.7.11.21: polo kinase

Other names: PLK; polo-like kinase; polo serine-threonine kinase
Class: Transferases (EC 2.-.-.-) > Transferring phosphorus-containing groups (EC 2.7.-.-) > Protein-serine/threonine kinases (EC 2.7.11.-)
Reaction catalysed:
- L-seryl-[protein] + ATP = O-phospho-L-seryl-[protein] + ADP + H(+)
- L-threonyl-[protein] + ATP = O-phospho-L-threonyl-[protein] + ADP + H(+)
Rhea reactions: L-seryl-[protein] + ATP = O-phospho-L-seryl-[protein] + ADP + H(+) (RHEA:17989); L-threonyl-[protein] + ATP = O-phospho-L-threonyl-[protein] + ADP + H(+) (RHEA:46608)
Comments:
- The enzyme associates with the spindle pole during mitosis and is thought to play an important role in the dynamic function of the mitotic spindle during chromosome segregation.
- The human form of the enzyme, Plk1, does not phosphorylate histone H1, enolase and phosvitin but it can phosphorylate myelin basic protein and microtubule-associated protein MAP-2, although to a lesser extent than casein.
- Formerly EC 2.7.1.37.
Cofactors recorded on its proteins: Mg(2+) (1)

Swiss-Prot proteins (45 in 29 organisms):
- Aedes aegypti (Yellowfever mosquito) (Culex aegypti): SAK (Q16W24)
- Bos taurus (Bovine): PLK1 (Q2TA25), PLK4 (A2VDZ4)
- Caenorhabditis elegans: plk-1 (P34331), plk-2 (Q9N2L7), plk-3 (Q20845)
- Culex quinquefasciatus (Southern house mosquito) (Culex pungens): SAK (B0WAU8)
- Danio rerio (Zebrafish) (Brachydanio rerio): plk4 (Q7ZVS3)
- Drosophila ananassae (Fruit fly): SAK (B3M6I4)
- Drosophila erecta (Fruit fly): SAK (B3NE99)
- Drosophila grimshawi (Hawaiian fruit fly) (Idiomyia grimshawi): SAK (B4J3F1)
- Drosophila melanogaster (Fruit fly): SAK (O97143), polo (P52304)
- Drosophila mojavensis (Fruit fly): SAK (B4KYX8)
- Drosophila persimilis (Fruit fly): SAK (B4HBU3)
- Drosophila pseudoobscura pseudoobscura (Fruit fly): SAK (Q2LYK3)
- Drosophila sechellia (Fruit fly): SAK (B4IAQ8)
- Drosophila simulans (Fruit fly): SAK (B4QK53)
- Drosophila virilis (Fruit fly): SAK (B4LDJ6)
- Drosophila willistoni (Fruit fly): SAK (B4MXR8)
- Drosophila yakuba (Fruit fly): SAK (B4PDM5)
- Encephalitozoon cuniculi (strain GB-M1) (Microsporidian parasite): CDC5 (Q8SWM6)
- Giardia intestinalis (strain ATCC 50803 / WB clone C6) (Giardia lamblia): plk (A8BPK8)
- Homo sapiens (Human): PLK1 (P53350), PLK2 (Q9NYY3), PLK3 (Q9H4B4), PLK4 (O00444)
- Mus musculus (Mouse): Plk1 (Q07832), Plk2 (P53351), Plk3 (Q60806), Plk4 (Q64702)
- Nematostella vectensis (Starlet sea anemone): v1g246408 (A7SNN5)
- Pongo abelii (Sumatran orangutan) (Pongo pygmaeus abelii): PLK2 (Q5R4L1), PLK4 (Q5R9Z7)
- Rattus norvegicus (Rat): Plk1 (Q62673), Plk2 (Q9R012), Plk3 (Q9R011), Plk4 (B2GUY1)
- Saccharomyces cerevisiae (strain ATCC 204508 / S288c) (Baker's yeast): CDC5 (P32562)
- Schizosaccharomyces pombe (strain 972 / ATCC 24843) (Fission yeast): plo1 (P50528)
- Xenopus laevis (African clawed frog): plk1 (P70032), plk4 (Q6PAD2)
- Xenopus tropicalis (Western clawed frog) (Silurana tropicalis): plk1 (P62205), plk4 (B3DL84)
- Zea mays (Maize): CCRP1 (P0C8M8)
